# rno-miR-203a-3p

Organism: Rattus norvegicus
Source: miRTarBase
Content: experimentally tested microRNA to target interactions; genes are those of the organism named

Repressed targets with strong evidence (4):
- Il1b (interleukin 1 beta): ELISA, Immunohistochemistry, qRT-PCR, Western blot; PMID 28100026
- Snai1 (snail family transcriptional repressor 1): ELISA, Immunohistochemistry, qRT-PCR, Western blot; PMID 28100026
- Twist1 (twist family bHLH transcription factor 1): ELISA, Immunohistochemistry, qRT-PCR, Western blot; PMID 28100026
- Vegfa (vascular endothelial growth factor A): Luciferase reporter assay, qRT-PCR, Western blot (site CUUGGUUAAUAUUUAAUUUCAA); Luciferase reporter assay, qRT-PCR, Western blot (site CUUGGUUAAUAUUUAAUUUCAAC); PMID 23951316, 32112644
